spiramide
Rattus norvegicus, Comparative Toxicogenomics Database, MeSH C003338

Effects on cell and tissue processes:
- spiramide results in increased positive regulation of cell death, in Pituitary Gland, Cell Line, Tumor (PMID 31566444)
